Text mining of the figure suggests these Homo sapiens genes: HK3, HK2

Caption: An overview of CTK biosynthesis (a); CTK translocation (b); general characteristics of two known CTKs biosynthesis pathways in angiosperms (c) and, the mode of action of IPTs in drought tolerance in Arabidopsis (d). (a) CTK types derived from two known pathways, adenylate (ATP/ADP‐IPTs and AMP‐IPTs) and tRNA types (adapted from Hirose et al. (), further details in Sakakibara ()). ADP: adenosine 5’‐diphosphate; ATP: adenosine 5’‐triphosphate; tRNA: Transfer ribonucleic acid; DMAPP: dimethylallyl diphosphate; IPT: isopentenyl transferase; CYP735A: cytochrome P450 monooxygenase, family 735, subfamily A (cytokinin trans‐hydroxylase); LOG: cytokinin phosphoribohydrolase ‘Lonely guy’; cZ: cis‐Zeatin, cZR: cZ riboside; cZRMP: cZ riboside 5’‐monophosphate, DZ: Dihydrozeatin, DZR: DZ riboside; DZRMP: DZ riboside 5’‐monophosphate; iP: isopentenyladenine; iPR: iP riboside; iPRMP: isopentenyladenosine‐5’–monophosphate; iPRDP: isopentenyladenosine‐5'‐diphosphate; iPRTP: isopentenyladenosine‐5'‐triphosphate; tZ: trans‐Zeatin, tZR: tZ riboside, tZRDP: tZ riboside 5’‐diphosphate; tZRMP: tZ riboside 5’‐monophosphate; tZRTP: tZ riboside 5’‐triphosphate. (b) Translocation of CTKs in plant. As multifunctional and mobile signalling molecules, active CTKs and their derivatives contribute to various developmental processes depending on CTK transport proteins across vascular tissues. Briefly, three kinds of CTK transporters have been systematically characterized: equilibrate nucleoside transporters (ENT), purine permeases (PUP), and G subfamily ATP‐binding cassette (ABCG) transporters (Durán‐Medina et al., ). tZR is the primary form of xylem transported CTKs, and iPR and cZR are major forms of phloem CTKs (Osugi and Sakakibara, ). Arabidopsis plant vector is adapted, with permission, from Figshare (Bouché, ). (c) General mode of action of two IPT GFMs (ATP/ADP‐IPTs and tRNA‐IPTs) in angiosperms (Köllmer et al ; Miyawaki et al ; Wang et al., ). The investigation in Arabidopsis mutants showed that ATP/ADP‐IPT GFMs control biosynthesis of iP‐ and tZ‐type CTKs while tRNA‐type IPT genes regulate cZ‐type CTKs (Köllmer et al., ; Miyawaki et al., ). In the basal angiosperm Amborella trichopoda (Amborellaceae), and in Fragaria vesca (wild strawberry), eudicot woodland strawberry, transcriptomic analysis indicated that tRNA‐IPTs are constitutively expressed throughout the plant, whereas the expression of ATP/ADP‐IPTs is tissue‐specific and rapidly down‐regulated by abiotic stresses (Wang et al., ). Generally, tRNA‐IPTs and the associated cZ‐type CTKs play a housekeeping role, whereas ATP/ADP‐IPTs and associated iP/tZ‐type CTKs play regulatory roles in organ development and stress responses in angiosperms (Köllmer et al., ; Miyawaki et al., , ; Wang et al., ). (d) The negative regulatory role of IPT‐repressed CTKs in osmotic stress tolerance in Arabidopsis. Arrowheads represent activation, and perpendicular bars indicate inhibition. Studies of drought stress tolerance using CTK‐deficient plants, such as the quadruple ATP/ADP‐ipt1,3,5,7 loss‐of‐function mutants, CTK signalling mutants [AHP mutants (Arabidopsis Histidine Phosphotransfer Proteins 2,3,5) and ARR mutants (type B Arabidopsis Response Regulators 1,10,12)], and down‐regulated expression of five ATP/ADP‐IPT genes (IPT1, IPT4, IPT5, IPT6, IPT8) found in the AtMYB2 (ABA‐dependent signalling pathway) overexpressor, have indicated that CTK‐depleted mutants have improved drought acclimation/adaptation (Guo and Gan, ; Nguyen et al., ; Nishiyama et al., , ; Werner et al., ). Briefly, reducing endogenous CTK lowers the output of the CTK signalling cascades (i.e. quadruple ipt1,3,5,7 down‐regulates expression of AHP2, AHP3, AHP5) leading to drought acclimation/adaptation. CTK: cytokinin; AHK: Arabidopsis histidine kinase; AHP: Arabidopsis histidine phosphotransfer; ARR: Arabidopsis response regulator; ROS: reactive oxygen species.
Paper: Isopentenyltransferases as master regulators of crop performance: their function, manipulation, and genetic potential for stress adaptation and yield improvement. Hai Ngoc Nguyen, et al. Plant Biotechnol J. 2021 Jul;19(7):1297-1313. PMC8313133, F1
Pathway figure: Isopentenyltransferases as master regulators of crop performance: their function, manipulation, and genetic potential for stress adaptation and yield improvement
